Grhl3 (MGI:MGI:2655333)
Organism: Mus musculus
Type: Gene Ontology causal activity model

Annotated activities:
- Grhl3 has DNA-binding transcription factor activity, RNA polymerase II-specific; input Arhgef19 [direct assay: PMID 20643356]
- Grhl3 has RNA polymerase II cis-regulatory region sequence-specific DNA binding [direct assay: PMID 12666198]
- Grhl3 has RNA polymerase II cis-regulatory region sequence-specific DNA binding; input Tgm1 [direct assay: PMID 15831758]
- Grhl3 acts causally upstream of or within cochlea morphogenesis [genetic interaction: PMID 20643356]
- Grhl3 acts causally upstream of or within positive regulation of GTPase activity [genetic interaction: PMID 20643356]
- Grhl3 acts causally upstream of or within positive regulation of transcription by RNA polymerase II [mutant phenotype: PMID 20643356]
- Grhl3 acts causally upstream of or within Wnt signaling pathway, planar cell polarity pathway (part of neural tube closure; occurs in central nervous system) [genetic interaction: PMID 20643356]
- Grhl3 acts causally upstream of or within establishment of planar polarity (occurs in organ of Corti) [genetic interaction: PMID 20643356]
- Grhl3 acts causally upstream of or within wound healing (occurs in epidermis) [genetic interaction, mutant phenotype: PMID 15831758, PMID 20643356]
- Grhl3 acts causally upstream of or within central nervous system development [mutant phenotype: PMID 11787818]
- Grhl3 acts causally upstream of or within epidermis development (results in development of skin) [mutant phenotype: PMID 15831758]
- Grhl3 acts causally upstream of or within positive regulation of DNA-templated transcription [direct assay: PMID 12666198]
- Grhl3 acts causally upstream of or within pattern specification process (occurs in neural tube) [mutant phenotype: PMID 14608380]
- Grhl3 acts causally upstream of or within regulation of actin cytoskeleton organization [sequence orthology: GO_REF:0000008]
- Grhl3 acts causally upstream of or within eyelid development in camera-type eye [mutant phenotype: PMID 21262862]
- Grhl3 acts causally upstream of or within positive regulation of gene expression (input Upk2) [mutant phenotype: PMID 19494835]
- Grhl3 acts causally upstream of or within ectoderm development (results in development of neural tube) [mutant phenotype: PMID 14608380]
- Grhl3 has protein binding; input Grhl3 [physical interaction: PMID 12666198]
- Grhl3 has protein binding; input Lmo4 [physical interaction: PMID 12666198]
- Grhl3 has sequence-specific DNA binding [direct assay: PMID 12666198]
Other statements:
- Grhl3 (located in nucleus) [direct assay: PMID 12666198]